Pathway: 1,2-propanediol degradation
Organism: Rhodobacter capsulatus (strain ATCC BAA-309 / NBRC 16581 / SB1003)

Class: Polyol metabolism

Member: Phosphate propanoyltransferase, gene pduL (RCAP_rcc02206), UniProt D5AKU6, EC 2.3.1.222
  propanoyl-CoA + phosphate = propanoyl phosphate + CoA [RHEA:28046]
  Cofactors: Zn(2+)
  Location: Bacterial microcompartment
  Function: Involved in 1,2-propanediol (1,2-PD) utilization within the bacterial microcompartment (BMC) dedicated to 1,2-PD degradation by catalyzing the conversion of propanoyl-CoA to propanoyl-phosphate.
